succinate fermentation to butanoate (MetaCyc pathway; reactions matched in BKMS-react)

- alcohol dehydrogenase (NADP+) (EC 1.1.1.2) [Homo sapiens AKR1A1, AKR7A3; Mus musculus Akr1a1; Saccharomyces cerevisiae S288C ADH6, ADH7, YPR1; Escherichia coli K-12 ahr, dkgA, dkgB, gpr, yahK, yeaE, yqhD]; aldose reductase (EC 1.1.1.21) [Homo sapiens AKR1B1; Mus musculus Akr1b7, Akr1b8, Akr1b1; Saccharomyces cerevisiae S288C GRE3]; 4-hydroxybutyrate dehydrogenase (EC 1.1.1.61) [Escherichia coli K-12 yihU]; glyoxylate reductase (NADP+) (EC 1.1.1.79) [Homo sapiens GRHPR; Mus musculus Grhpr; Saccharomyces cerevisiae S288C GOR1; Escherichia coli K-12 ghrA, ghrB; Arabidopsis thaliana GLYR1, GLYR2, HPR2, HPR3]; succinate semialdehyde reductase (NADPH) (EC 1.1.1.B47): 4-hydroxybutanoate + NAD+ = succinate semialdehyde + NADH + H+
   note: natural substrates
   ids: KEGG R01644; MetaCyc 4-HYDROXYBUTYRATE-DEHYDROGENASE-RXN; SABIO-RK 1781; BRENDA BR29325
- butanoyl-CoA dehydrogenase complex (NAD+, ferredoxin) (EC 1.3.1.109): butanoyl-CoA + 2 NAD+ + 2 reduced ferredoxin [iron-sulfur] cluster = (E)-but-2-enoyl-CoA + 2 NADH + 2 oxidized ferredoxin [iron-sulfur] cluster
   note: natural substrates, generic, protein
   ids: MetaCyc RXN-16834; BRENDA BR53263
- propionate CoA-transferase (EC 2.8.3.1); 5-hydroxypentanoate CoA-transferase (EC 2.8.3.14); acetate CoA-transferase (EC 2.8.3.8) [Escherichia coli K-12 atoA, atoD, ydiF]; butyrate-acetoacetate CoA-transferase (EC 2.8.3.9): butyryl-CoA + acetate = acetyl-CoA + butanoate
   note: natural substrates
   ids: KEGG R01179; MetaCyc R11-RXN; BRENDA BS358809
-  (EC 2.8.3); propionate CoA-transferase (EC 2.8.3.1);  (EC 2.8.3.M6): 4-hydroxybutyrate + acetyl-CoA = acetate + 4-hydroxybutanoyl-CoA
   note: natural substrates
   ids: KEGG R05336; MetaCyc RXN-8889; BRENDA BS425667
- malonyl-CoA reductase (malonate semialdehyde-forming) (EC 1.2.1.75); succinate-semialdehyde dehydrogenase (acylating) (EC 1.2.1.76): succinate semialdehyde + CoA + NADP+ = succinyl-CoA + NADPH + H+
   note: natural substrates
   ids: KEGG R09280; MetaCyc RXN-8891; BRENDA BR49114
- propionate CoA-transferase (EC 2.8.3.1); succinyl-CoA:acetate CoA-transferase (EC 2.8.3.18); propanoyl-CoA:succinate CoA transferase (EC 2.8.3.27) [Escherichia coli K-12 scpC]; acetate CoA-transferase (EC 2.8.3.8) [Escherichia coli K-12 atoA, atoD, ydiF]: succinyl-CoA + acetate = acetyl-CoA + succinate
   note: natural substrates
   ids: MetaCyc RXN-8807; SABIO-RK 14383; BRENDA BR50544
- 4-hydroxybutanoyl-CoA dehydratase (EC 4.2.1.120): 4-hydroxybutanoyl-CoA = (E)-but-2-enoyl-CoA + H2O
   note: natural substrates
   ids: MetaCyc RXN-8890; BRENDA BR49128
Gene names in square brackets are Swiss-Prot proteins with that EC number.